A biochemical reaction

## Equation
alpha-D-Ribose 1,2-cyclic phosphate 5-phosphate + H2O <=> D-Ribose 1,5-bisphosphate

## Compounds
H2O (C00001, H2O)
D-Ribose 1,5-bisphosphate (C01151, C5H12O11P2)
alpha-D-Ribose 1,2-cyclic phosphate 5-phosphate (C20440, C5H10O10P2)

## Substrate-product pairs
D-Ribose 1,5-bisphosphate / alpha-D-Ribose 1,2-cyclic phosphate 5-phosphate (RC00296)

## Pathways
Phosphonate and phosphinate metabolism (map00440)
Metabolic pathways (map01100)

This reaction is 5-phospho-alpha-D-ribose 1,2-cyclic phosphate 2-phosphohydrolase (alpha-D-ribose 1,5-bisphosphate-forming).
KEGG reaction R10205

## Enzymes
phosphoribosyl 1,2-cyclic phosphate phosphodiesterase (EC 3.1.4.55)

## Orthologs
phosphoribosyl 1,2-cyclic phosphate phosphodiesterase (phnP, K06167): E. coli phnP
